A KEGG ortholog group

Diseases:
- Rhizomelic limb shortening with dysmorphic features (H03058)

Functional classification:
- KEGG Orthology (KO) > Brite Hierarchies > Protein families: metabolism > Protein kinases
- Enzymes > 2. Transferases > 2.7  Transferring phosphorus-containing groups > 2.7.10  Protein-tyrosine kinases > 2.7.10.2  non-specific protein-tyrosine kinase
- Protein kinases > Non-receptor tyrosine kinases > Other

Name of this ortholog: extracellular tyrosine-protein kinase PKDCC 
KEGG ortholog K17548
Symbol: PKDCC
EC: 2.7.10.2

Genes in model organisms:
- Homo sapiens (human): PKDCC
- Mus musculus (house mouse): Pkdcc
- Rattus norvegicus (rat): Pkdcc
- Danio rerio (zebrafish): pkdcca, pkdccb

References:
- Kinoshita M et al. The novel protein kinase Vlk is essential for stromal function of mesenchymal cells. Development 136:2069-79 (2009) doi:10.1242/dev.026435
- Bordoli MR et al. A secreted tyrosine kinase acts in the extracellular environment. Cell 158:1033-1044 (2014) doi:10.1016/j.cell.2014.06.048
